MNXR205635: reaction in the MetaNetX namespace

Reaction: 2 4-oxo-4-(pyridin-3-yl)butanal + O2 = 2 H(+) + 2 4-oxo-4-(pyridin-3-yl)butanoate
Mass and charge balanced.

The same reaction in each source database:
- VMH HMR_7072: O2 + 2 4-Oxo-1-(3-Pyridyl)-1-Butanone => 2 3-Succinoylpyridine
